MNXR127242: carboxylesterase

Reaction: 1,2,3-tri-(9Z-octadecenoyl)-glycerol (MNXM1107758) + H2O (WATER) = (9Z)-octadecenoate (MNXM1364393) + Dioleoylglycerol (MNXM728563)
Not balanced or not checked.
Compounds:
- 1,2,3-tri-(9Z-octadecenoyl)-glycerol (MNXM1107758; chebi:53753), C57H104O6, charge 0, SMILES CCCCCCCC/C=C\CCCCCCCC(=O)OCC(COC(=O)CCCCCCC/C=C\CCCCCCCC)OC(=O)CCCCCCC/C=C\CCCCCCCC
- H2O (WATER; mnx:WATER), H2O, charge 0, SMILES [H]O[H]
- (9Z)-octadecenoate (MNXM1364393; chebi:30823), C18H33O2, charge -1, SMILES CCCCCCCC/C=C\CCCCCCCC(=O)[O-]
- Dioleoylglycerol (MNXM728563; sabiorkM:25156)
EC numbers: 3.1.1; 3.1.1.1 (carboxylesterase); 3.1.1.13 (sterol esterase)

The same reaction in each source database:
- SABIO-RK 10309: H2O + Trioleoylglycerol = Oleate + Dioleoylglycerol
